MNXR196444: reaction in the MetaNetX namespace

Reaction: (1R)-1,4,5,10-tetrahydrophenazine-1-carboxylate + H(+) + O2 = CO2 + 5,10-dihydrophenazine + H2O2
Mass and charge balanced.
Compounds:
- (1R)-1,4,5,10-tetrahydrophenazine-1-carboxylate (MNXM1368519; seedM:cpd35202), C13H11N2O2, charge -1, SMILES O=C([O-])[C@@H]1C=CCC2NC3=CC=CC=C3N=C21
- H(+) (MNXM1; mnx:PROTON), H, charge 1, SMILES [H+]
- O2 (MNXM735438; chebi:15379), O2, charge 0, SMILES O=O
- CO2 (MNXM13; chebi:16526), CO2, charge 0, SMILES O=C=O
- 5,10-dihydrophenazine (MNXM162459; chebi:132008), C12H10N2, charge 0, SMILES C1=CC=C2NC3=C(C=CC=C3)NC2=C1
- H2O2 (MNXM732620; chebi:16240), H2O2, charge 0, SMILES [H]OO[H]

The same reaction in each source database:
- ModelSEED rxn42766: O2 + H+ + (1R)-1,4,5,10-tetrahydrophenazine-1-carboxylate = CO2 + H2O2 + 5,10-dihydrophenazine
